A human disease entry

## Genes
- SOX10 (SRY-box transcription factor 10)

Name of this disease: PCWH syndrome
KEGG disease H02356
Also called: Waardenburg-Shah syndrome, neurologic variant
Category: Nervous system disease

PCWH syndrome (Peripheral demyelinating neuropathy, Central dysmyelination, Waardenburg syndrome, and Hirschsprung disease) is a rare inherited disorder caused by SOX10 mutations. SOX10 regulates the development and maintenance of neural crest derivatives including Schwann cells, melanocytes, and enteric ganglion cells, and of oligodendrocytes, which are not derived from the neural crest. Accordingly, SOX10 gene mutations result in a wide spectrum of clinical phenotypes involving these cells. It is suggested that the complex neurological phenotypes in PCWH patients likely result from a combination of haploinsufficiency and additive dominant effect.

## Classification
- Human diseases in ICD-11 classification > 20 Developmental anomalies > Multiple developmental anomalies or syndromes > LD2H  Syndromic genetic deafness

## Cross-references
- ICD-11: LD2H.3
- MeSH: C563789
- OMIM: 609136

## References
- Inoue K et al. Congenital hypomyelinating neuropathy, central dysmyelination, and Waardenburg-Hirschsprung disease: phenotypes linked by SOX10 mutation. Ann Neurol 52:836-42 (2002) doi:10.1002/ana.10404
- Pingault V et al. Peripheral neuropathy with hypomyelination, chronic intestinal pseudo-obstruction and deafness: a developmental "neural crest syndrome" related to a SOX10 mutation.
- Ito Y et al. Additive dominant effect of a SOX10 mutation underlies a complex phenotype of PCWH. Neurobiol Dis 80:1-14 (2015) doi:10.1016/j.nbd.2015.04.013
